A pathway in Bos taurus.

Steps of the pathway (the order is not curated; it follows the arrows of the diagram):
1. Ca²⁺ leads to (CALM, CALM1, CALM3, CALML5, CALML6, CALM2)
2. (CALM, CALM1, CALM3, CALML5, CALML6, CALM2) leads to (MYLK4, MYLK2, MYLK3, MYLK)
3. (MYLK4, MYLK2, MYLK3, MYLK) leads to (MYL6, MYL9, MHC, MYL6B)
4. (MYL6, MYL9, MHC, MYL6B) -- (ACTG2, ACTA2)
5. Intravasal pressure /stretch leads to Depolarization (dashed line)
6. Depolarization leads to (CACNA1D, CACNA1F, CACNA1C, CACNA1S) (dashed line)
7. ITPR2 [endoplasmic reticulum] leads to Ca²⁺
8. Crossbreidge <-> RELAXCATION (dashed line)
9. Norepinephrine leads to (ADRA1B, AGTR1, ADRA1A, EDNRA, AVPR1B, ADRA1D, AVPR1A)
10. (ADRA1B, AGTR1, ADRA1A, EDNRA, AVPR1B, ADRA1D, AVPR1A) leads to (GNA11, GNAQ)
11. (ADRA1B, AGTR1, ADRA1A, EDNRA, AVPR1B, ADRA1D, AVPR1A) leads to (GNA13, GNA12)
12. (GNA11, GNAQ) leads to (PLA2G2C, phospholipase A2 (LOC615045), PLA2G2D4, phospholipase A2, PLA2G6, PLA2G4E, PLA2G4F, PLA2G2A (LOC521383), PLA2G10 (LOC613966), PLA2G2A (LOC507201), PLA2G2E, PLA2G2D1, PLA2G1B, PLA2G3, PLA2G12B, PLA2G5, PLA2G4A, PLA2G2F, PLA2G12A, PLA2G4D, PLA2G4B)
13. (GNA11, GNAQ) leads to (PLCB1, PLCB4, PLCB2, PLCB3)
14. (PLA2G2C, phospholipase A2 (LOC615045), PLA2G2D4, phospholipase A2, PLA2G6, PLA2G4E, PLA2G4F, PLA2G2A (LOC521383), PLA2G10 (LOC613966), PLA2G2A (LOC507201), PLA2G2E, PLA2G2D1, PLA2G1B, PLA2G3, PLA2G12B, PLA2G5, PLA2G4A, PLA2G2F, PLA2G12A, PLA2G4D, PLA2G4B) leads to Arachidonate
15. Arachidonate leads to 20-HETE
16. 20-HETE inhibits (KCNMB1, KCNMB2, KCNMB4, KCNMB3, KCNU1, KCNMA1)
17. (KCNMB1, KCNMB2, KCNMB4, KCNMB3, KCNU1, KCNMA1) leads to Depolarization (dashed line)
18. (PLCB1, PLCB4, PLCB2, PLCB3) leads to IP3
19. (PLCB1, PLCB4, PLCB2, PLCB3) leads to DAG
20. IP3 leads to (ITPR2, ITPR1, ITPR3)
21. DAG leads to (PRKCA, PRKCB, PRKCD, PRKCH, PRKCE, PRKCG, PRKCQ)
22. (PRKCA, PRKCB, PRKCD, PRKCH, PRKCE, PRKCG, PRKCQ) leads to (RAF1, BRAF, ARAF)
23. (PRKCA, PRKCB, PRKCD, PRKCH, PRKCE, PRKCG, PRKCQ) leads to CPI-17 (PPP1R14A)
24. (RAF1, BRAF, ARAF) leads to (MAP2K1, MAP2K2)
25. (MAP2K1, MAP2K2) leads to (MAPK1, MAPK3)
26. (MAPK1, MAPK3) leads to CaD (CALD1)
27. CaD (CALD1) leads to (ACTG2, ACTA2)
28. CPI-17 (PPP1R14A) inhibits (PPP1CA, PPP1R12A, PPP1R12C, PPP1CC, PPP1CB, PPP1R12B)
29. (PPP1CA, PPP1R12A, PPP1R12C, PPP1CC, PPP1CB, PPP1R12B) inhibits (MYL6, MYL9, MHC, MYL6B)
30. (GNA13, GNA12) leads to (ARHGEF12, ARHGEF11, ARHGEF1)
31. (ARHGEF12, ARHGEF11, ARHGEF1) leads to RhOA
32. RhOA leads to (ROCK2, ROCK1)
33. (ROCK2, ROCK1) inhibits (PPP1CA, PPP1R12A, PPP1R12C, PPP1CC, PPP1CB, PPP1R12B)
34. (ROCK2, ROCK1) leads to CPI-17 (PPP1R14A)
35. Angiotensin II leads to (ADRA1B, AGTR1, ADRA1A, EDNRA, AVPR1B, ADRA1D, AVPR1A)
36. Endothelin leads to EDNRA
37. vasopressin leads to (ADRA1B, AGTR1, ADRA1A, EDNRA, AVPR1B, ADRA1D, AVPR1A)
38. Adenosine leads to ADORA2B
39. PGI2 leads to PTGIR
40. CGRP leads to (PTGIR, ADORA2B, RAMP3, RAMP2, CALCRL, ADORA2A, RAMP1)
41. (PTGIR, ADORA2B, RAMP3, RAMP2, CALCRL, ADORA2A, RAMP1) leads to Gs (GNAS)
42. Gs (GNAS) leads to (ADCY1, ADCY9, ADCY8, ADCY2, ADCY5, ADCY3, ADCY7, ADCY6, ADCY4)
43. (ADCY1, ADCY9, ADCY8, ADCY2, ADCY5, ADCY3, ADCY7, ADCY6, ADCY4) leads to CAMP
44. CAMP leads to (PRKACA, PRKX (LOC505773), PRKACB)
45. (PRKACA, PRKX (LOC505773), PRKACB) inhibits (MYLK2, MYLK, MYLK4, MYLK3)
46. (PRKACA, PRKX (LOC505773), PRKACB) inhibits (ITPR2, ITPR3, ITPR1)
47. (PRKACA, PRKX (LOC505773), PRKACB) leads to (KCNMB2, KCNU1, KCNMB3, KCNMB4, KCNMB1, KCNMA1)
48. (MYLK2, MYLK, MYLK4, MYLK3) leads to (MYL6, MHC, MYL9, MYL6B)
49. (MYL6, MHC, MYL9, MYL6B) -- ACTA2
50. (ITPR2, ITPR3, ITPR1) leads to Ca²⁺
51. Ca²⁺ leads to Reduction of intracellular Ca²⁺ concentration (dashed line)
52. Reduction of intracellular Ca²⁺ concentration leads to RELAXCATION (dashed line)
53. (KCNMB2, KCNU1, KCNMB3, KCNMB4, KCNMB1, KCNMA1) leads to Hyperpolarization (dashed line)
54. Hyperpolarization inhibits (CACNA1F, CACNA1D, CACNA1S, CACNA1C) (dashed line)
55. (CACNA1F, CACNA1D, CACNA1S, CACNA1C) leads to Ca²⁺
56. Adrenomedullin leads to (PTGIR, ADORA2B, RAMP3, RAMP2, CALCRL, ADORA2A, RAMP1)
57. EET leads to (KCNMB2, KCNU1, KCNMB3, KCNMB4, KCNMB1, KCNMA1)
58. ANP leads to (NPR-A (NPR1), NPR-B (NPR2))
59. (NPR-A (NPR1), NPR-B (NPR2)) leads to cGMP
60. cGMP leads to PKG
61. PKG leads to IRAG (IRAG1)
62. PKG leads to (PPP1CC, PPP1CB, PPP1R12C, PPP1CA, PPP1R12B, PPP1R12A)
63. IRAG (IRAG1) inhibits Ca²⁺
64. (PPP1CC, PPP1CB, PPP1R12C, PPP1CA, PPP1R12B, PPP1R12A) inhibits (MYL6, MHC, MYL9, MYL6B)
65. BNP leads to (NPR-A (NPR1), NPR-B (NPR2))
66. CNP leads to (NPR-A (NPR1), NPR-B (NPR2))
67. NO leads to (GUCY1A2, GUCY1B3 (GUCY1B1), GUCY1A3 (GUCY1A1))
68. (GUCY1A2, GUCY1B3 (GUCY1B1), GUCY1A3 (GUCY1A1)) leads to cGMP

Also drawn, without a connecting line: (CYP4A11, CYP4A22)

Gene products (120): ADCY1, ADCY9, ROCK2, CALM, CALM1, PLA2G2C, LOC615045, IRAG1, GNA11, CALM3, PPP1CA, PPP1R12A, ADCY8, ADCY2, PRKCA, NPR1, PLA2G2D4, ADRA1B, CYP4A11, RAF1, ARHGEF12, CACNA1D, MYLK4, ARHGEF11, KCNMB1, CACNA1F, CYP4A22, MYL6, phospholipase A2, KCNMB2, MYL9, ITPR2, ACTG2, PLA2G6, PRKCB, CALML5, PLA2G4E, KCNMB4, PLA2G4F, ADCY5, PRKCD, ADCY3, BRAF, PLCB1, PRKCH, CACNA1C, LOC521383, MYLK2, LOC613966, PLCB4, PRKCE, PRKACA, AGTR1, PTGIR, MAPK1, MAP2K1, PLCB2, LOC507201, LOC505773, ARHGEF1, GUCY1A2, PPP1R12C, PLA2G2E, ACTA2, PLA2G2D1, GNA13, ITPR3, PPP1CC, KCNMB3, ADORA2B, PLA2G1B, PLCB3, RAMP3, NPR2, ITPR1, GNAS, MYL6B, PPP1R14A, RAMP2, RHOA, PLA2G3, CACNA1S, PRKCG, PRKCQ, GNAQ, CALCRL, PLA2G12B, ADRA1A, ADCY7, MYLK3, ADORA2A, ROCK1, CALML6, MAP2K2, GUCY1B1, PLA2G5, MAPK3, ADCY6, MYLK, KCNU1, EDNRA, PLA2G4A, PRKACB, ADCY4, PPP1CB, CALD1, AVPR1B, ADRA1D, AVPR1A, PLA2G2F, KCNMA1, PLA2G12A, GNA12, RAMP1, PLA2G4D, PLA2G4B, ARAF, CALM2, PPP1R12B, GUCY1A1

Small molecules: Ca²⁺ (CHEBI:29108), CAMP (CHEBI:17489), Angiotensin II (CHEBI:2719), BNP (CHEBI:80234), IP3 (CHEBI:16595), ANP (CHEBI:80233), PGI2 (CHEBI:15552), Arachidonate (CHEBI:15843), Norepinephrine (CHEBI:18357), Adrenomedullin (CHEBI:80339), K⁺ (CHEBI:29103), EET (CHEBI:34157), DAG (CHEBI:18035), Adenosine, 20-HETE (CHEBI:34306), NO (CHEBI:16480), CNP (CHEBI:80235), cGMP (CHEBI:16356), Endothelin (CHEBI:80240), CGRP (CHEBI:80337), vasopressin (CHEBI:34543)

Pathway name: Vascular smooth muscle contraction
Bos taurus pathway, WikiPathways WP2912
Classified as: regulatory pathway

Vascular smooth muscle refers to the particular type of smooth muscle found within, and composing the majority of the wall of blood vessels. The main function of vascular smooth muscle tonus is to regulate the caliber of the blood vessels in the body. Excessive vasoconstriction leads to high blood pressure, while excessive vasodilation as in shock leads to low blood pressure (source Wikipedia).

Linked pathways: Arachidonic acid metabolism; Calcium signal Pathway
Diagram labels: Contraction; Myosin; Vasoconstrictors; Myofilaments; Vasodilators; Reduction of contractile system Ca²⁺ sensitivity